Proposed PINCH signaling pathway involved in hpTau accumulation in MTLE
Dysregulation of PINCH signaling in mesial temporal epilepsy. Charles Liu, et al. J Clin Neurosci. 2017 Feb;36:43-52. PMC6492941, F1

Automatic matches of the figure's words to Homo sapiens gene names (unchecked): AKT3, AKT1, LIMS1, GSK3B, ILK, BHLHE22, AKT2
